MNXR148194: UDP-N-Acetyl-D-galactosamine:(N-acetylneuraminyl)-D-galactosyl--D-glucosylceramide N-acetyl-D-galactrosaminyltransferase

Reaction: UDP-N-acetyl-alpha-D-galactosamine (MNXM1100890) + LacCer (MNXM732114) = UDP (MNXM1102128) + a ganglioside GA2 (d18:1(4E)) (MNXM1104129)
Not balanced or not checked.
Compounds:
- UDP-N-acetyl-alpha-D-galactosamine (MNXM1100890; chebi:67138), C17H25N3O17P2, charge -2, SMILES CC(=O)N[C@H]1[C@@H](OP(=O)([O-])OP(=O)([O-])OC[C@H]2O[C@@H](N3C=CC(=O)NC3=O)[C@H](O)[C@@H]2O)O[C@H](CO)[C@H](O)[C@@H]1O
- LacCer (MNXM732114; seedM:cpd00947), C31H56NO13*, charge 0, SMILES [*]C(=O)N[C@@H](CO[C@@H]1O[C@H](CO)[C@@H](O[C@@H]2O[C@H](CO)[C@H](O)[C@H](O)[C@H]2O)[C@H](O)[C@H]1O)[C@H](O)/C=C/CCCCCCCCCCCCC
- UDP (MNXM1102128; chebi:58223), C9H11N2O12P2, charge -3, SMILES O=C1C=CN([C@@H]2O[C@H](COP(=O)([O-])OP(=O)([O-])[O-])[C@@H](O)[C@H]2O)C(=O)N1
- a ganglioside GA2 (d18:1(4E)) (MNXM1104129; chebi:27731), C39H69N2O18*, charge 0, SMILES [*]C(=O)N[C@@H](CO[C@@H]1O[C@H](CO)[C@@H](O[C@@H]2O[C@H](CO)[C@H](O[C@@H]3O[C@H](CO)[C@H](O)[C@H](O)[C@H]3NC(C)=O)[C@H](O)[C@H]2O)[C@H](O)[C@H]1O)[C@H](O)/C=C/CCCCCCCCCCCCC
EC numbers: 2.4.1.92 ((N-acetylneuraminyl)-galactosylglucosylceramide N-acetylgalactosaminyltransferase)

The same reaction in each source database:
- ModelSEED rxn02494 (UDP-N-Acetyl-D-galactosamine:(N-acetylneuraminyl)-D-galactosyl--D-glucosylceramide N-acetyl-D-galactrosaminyltransferase; R03490; UDP-N-Acetyl-D-galactosamine:(N-acetylneuraminyl)-D-galactosyl--D-; glucosylceramide N-acetyl-D-galactrosaminyltransferase): UDP-N-acetyl-D-galactosamine + LacCer = UDP + GA2
